Ozone (part 13 of 32)
Mus musculus, Comparative Toxicogenomics Database, MeSH D010126

- [Air Pollutants results in increased abundance of [Ozone co-treated with Soot]] which results in decreased expression of H2BC6 mRNA (PMID 34911549)
- [Air Pollutants results in increased abundance of Ozone] which results in decreased expression of H2BC6 mRNA (PMID 34911549)
- [Air Pollutants results in increased abundance of [Ozone co-treated with Soot]] which results in decreased expression of H2-DMB1 mRNA (PMID 34911549)
- [Air Pollutants results in increased abundance of Ozone] which results in decreased expression of H2-DMB1 mRNA (PMID 34911549)
- [Air Pollutants results in increased abundance of [Ozone co-treated with Soot]] which results in decreased expression of H2-DMB2 mRNA (PMID 34911549)
- [Air Pollutants results in increased abundance of Ozone] which results in decreased expression of H2-DMB2 mRNA (PMID 34911549)
- [Air Pollutants results in increased abundance of Ozone] which results in decreased expression of H2-EB1 mRNA (PMID 34911549)
- [LTA gene mutant form co-treated with Ozone] results in decreased expression of H2-EB1 mRNA (PMID 20032013)
- [[LTA gene mutant form co-treated with TNF gene mutant form co-treated with LTB gene mutant form] co-treated with Ozone] results in decreased expression of H2-EB1 mRNA (PMID 20032013)
- [Air Pollutants results in increased abundance of [Ozone co-treated with Soot]] which results in decreased expression of H2-EB2 mRNA (PMID 34911549)
- [LTA gene mutant form co-treated with TNF gene mutant form co-treated with LTB gene mutant form] inhibits the reaction [Ozone results in increased expression of H2-EB2 mRNA] (PMID 20032013)
- LTA gene mutant form inhibits the reaction [Ozone results in increased expression of H2-EB2 mRNA] (PMID 20032013)
- [Air Pollutants results in increased abundance of Ozone] which results in increased expression of H2-M10.5 mRNA (PMID 27106289)
- [Air Pollutants results in increased abundance of [Ozone co-treated with Soot]] which results in decreased expression of H2-M3 mRNA (PMID 34911549)
- [Air Pollutants results in increased abundance of [Ozone co-treated with Soot]] which results in decreased expression of H2-OA mRNA (PMID 34911549)
- [Air Pollutants results in increased abundance of Ozone] which results in decreased expression of H2-OA mRNA (PMID 34911549)
- [Air Pollutants results in increased abundance of [Ozone co-treated with Soot]] which results in decreased expression of H2-OB mRNA (PMID 34911549)
- [Air Pollutants results in increased abundance of Ozone] which results in decreased expression of H2-OB mRNA (PMID 34911549)
- [Air Pollutants results in increased abundance of [Ozone co-treated with Soot]] which results in decreased expression of H2-Q10 mRNA (PMID 34911549)
- [Air Pollutants results in increased abundance of Ozone] which results in decreased expression of H2-Q10 mRNA (PMID 34911549)
- [Air Pollutants results in increased abundance of [Ozone co-treated with Soot]] which results in decreased expression of H2-Q4 mRNA (PMID 34911549)
- [Air Pollutants results in increased abundance of Ozone] which results in decreased expression of H2-Q4 mRNA (PMID 34911549)
- [Air Pollutants results in increased abundance of [Ozone co-treated with Soot]] which results in decreased expression of H2-Q5 mRNA (PMID 34911549)
- [Air Pollutants results in increased abundance of [Ozone co-treated with Soot]] which results in decreased expression of H2-Q6 mRNA (PMID 34911549)
- [Air Pollutants results in increased abundance of Ozone] which results in decreased expression of H2-Q6 mRNA (PMID 34911549)
- [Air Pollutants results in increased abundance of [Ozone co-treated with Soot]] which results in decreased expression of H2-Q7 mRNA (PMID 34911549)
- [Air Pollutants results in increased abundance of Ozone] which results in decreased expression of H2-Q7 mRNA (PMID 34911549)
- [Air Pollutants results in increased abundance of [Ozone co-treated with Soot]] which results in decreased expression of H2-T23 mRNA (PMID 34911549)
- [Air Pollutants results in increased abundance of Ozone] which results in decreased expression of H2-T23 mRNA (PMID 34911549)
- [Air Pollutants results in increased abundance of [Ozone co-treated with Soot]] which results in decreased expression of H2-T24 mRNA (PMID 34911549)
- [Air Pollutants results in increased abundance of Ozone] which results in increased expression of H3C1 mRNA (PMID 27106289)
- [Air Pollutants results in increased abundance of Ozone] which results in decreased expression of H3C15 mRNA (PMID 34911549)
- [Air Pollutants results in increased abundance of [Ozone co-treated with Soot]] which results in increased expression of H4C9 mRNA (PMID 34911549)
- [Air Pollutants results in increased abundance of [Ozone co-treated with Soot]] which results in increased expression of HACD1 mRNA (PMID 34911549)
- [Air Pollutants results in increased abundance of Ozone] which results in decreased expression of HAMP mRNA (PMID 34911549)
- [Air Pollutants results in increased abundance of Ozone] which results in increased expression of HAND2 mRNA (PMID 27106289)
- [Air Pollutants results in increased abundance of [Ozone co-treated with Soot]] which results in increased expression of HAPLN1 mRNA (PMID 34911549)
- [Air Pollutants results in increased abundance of [Ozone co-treated with Soot]] which results in decreased expression of HARS2 mRNA (PMID 34911549)
- [Air Pollutants results in increased abundance of [Ozone co-treated with Soot]] which results in increased expression of HAS2 mRNA (PMID 34911549)
- [Air Pollutants results in increased abundance of Ozone] which results in increased expression of HAS2 mRNA (PMID 27106289, 34911549)
- [NOTCH4 gene mutant form affects the susceptibility to Ozone] which affects the expression of HAS2 mRNA (PMID 25658374)
- [Air Pollutants results in increased abundance of [Ozone co-treated with Soot]] which results in increased expression of HASPIN mRNA (PMID 34911549)
- [Air Pollutants results in increased abundance of Ozone] which results in increased expression of HASPIN mRNA (PMID 34911549)
- [Air Pollutants results in increased abundance of [Ozone co-treated with Soot]] which results in increased expression of HAT1 mRNA (PMID 34911549)
- [Air Pollutants results in increased abundance of Ozone] which results in increased expression of HAT1 mRNA (PMID 34911549)
- [Air Pollutants results in increased abundance of [Ozone co-treated with Soot]] which results in increased expression of HAUS1 mRNA (PMID 34911549)
- [Air Pollutants results in increased abundance of Ozone] which results in increased expression of HAUS1 mRNA (PMID 34911549)
- [Air Pollutants results in increased abundance of [Ozone co-treated with Soot]] which results in increased expression of HAUS4 mRNA (PMID 34911549)
- [Air Pollutants results in increased abundance of Ozone] which results in increased expression of HAUS4 mRNA (PMID 34911549)
- [Air Pollutants results in increased abundance of [Ozone co-treated with Soot]] which results in increased expression of HAUS7 mRNA (PMID 34911549)
- [Air Pollutants results in increased abundance of Ozone] which results in increased expression of HAVCR2 mRNA (PMID 34911549)
- [Air Pollutants results in increased abundance of [Ozone co-treated with Soot]] which results in decreased expression of HBA-A1 mRNA (PMID 34911549)
- [Air Pollutants results in increased abundance of Ozone] which results in decreased expression of HBA-A1 mRNA (PMID 34911549)
- [Air Pollutants results in increased abundance of [Ozone co-treated with Soot]] which results in decreased expression of HBA-A2 mRNA (PMID 34911549)
- [Air Pollutants results in increased abundance of Ozone] which results in decreased expression of HBA-A2 mRNA (PMID 34911549)
- [Air Pollutants results in increased abundance of [Ozone co-treated with Soot]] which results in decreased expression of HBB-BS mRNA (PMID 34911549)
- [Air Pollutants results in increased abundance of Ozone] which results in decreased expression of HBB-BS mRNA (PMID 34911549)
- [Air Pollutants results in increased abundance of [Ozone co-treated with Soot]] which results in decreased expression of HBB-BT mRNA (PMID 34911549)
- [Air Pollutants results in increased abundance of Ozone] which results in decreased expression of HBB-BT mRNA (PMID 34911549)
- [Air Pollutants results in increased abundance of [Ozone co-treated with Soot]] which results in increased expression of HBEGF mRNA (PMID 34911549)
- [Air Pollutants results in increased abundance of Ozone] which results in increased expression of HBEGF mRNA (PMID 34911549)
- [Air Pollutants results in increased abundance of [Ozone co-treated with Soot]] which results in decreased expression of HCAR1 mRNA (PMID 34911549)
- [Air Pollutants results in increased abundance of [Ozone co-treated with Soot]] which results in increased expression of HCAR2 mRNA (PMID 34911549)
- [Air Pollutants results in increased abundance of Ozone] which results in increased expression of HCK mRNA (PMID 34911549)
- [Air Pollutants results in increased abundance of [Ozone co-treated with Soot]] which results in decreased expression of HCLS1 mRNA (PMID 34911549)
- [Air Pollutants results in increased abundance of [Ozone co-treated with Soot]] which results in increased expression of HCN1 mRNA (PMID 34911549)
- [Air Pollutants results in increased abundance of Ozone] which results in increased expression of HCN1 mRNA (PMID 27106289, 34911549)
- [Air Pollutants results in increased abundance of [Ozone co-treated with Soot]] which results in increased expression of HCN4 mRNA (PMID 34911549)
- [Air Pollutants results in increased abundance of [Ozone co-treated with Soot]] which results in decreased expression of HDAC11 mRNA (PMID 34911549)
- [Ovalbumin co-treated with Ozone] results in decreased expression of HDAC2 protein (PMID 34760922)
- [Ozone results in increased expression of HIF1A] which results in increased expression of HDAC2 (PMID 24040961)
- Ozone results in increased phosphorylation of and results in increased carboxylation of HDAC2 protein (PMID 24040961)
- [Ozone results in increased phosphorylation of and results in increased carboxylation of HDAC2 protein] which results in decreased expression of and results in increased activity of HDAC2 protein (PMID 24040961)
- [Air Pollutants results in increased abundance of Ozone] which results in increased expression of HDAC6 mRNA (PMID 34911549)
- [Air Pollutants results in increased abundance of Ozone] which results in decreased expression of HDAC9 mRNA (PMID 27106289)
- [Air Pollutants results in increased abundance of [Ozone co-treated with Soot]] which results in increased expression of HDC mRNA (PMID 34911549)
- [Air Pollutants results in increased abundance of Ozone] which results in increased expression of HDC mRNA (PMID 34911549)
- [NOTCH3 gene mutant form affects the susceptibility to Ozone] which affects the expression of HDDC3 mRNA (PMID 25658374)
- [Air Pollutants results in increased abundance of [Ozone co-treated with Soot]] which results in increased expression of HDGF mRNA (PMID 34911549)
- [Air Pollutants results in increased abundance of [Ozone co-treated with Soot]] which results in decreased expression of HDGFL3 mRNA (PMID 34911549)
- [Air Pollutants results in increased abundance of Ozone] which results in decreased expression of HDGFL3 mRNA (PMID 34911549)
- [Air Pollutants results in increased abundance of Ozone] which results in increased expression of HDLBP mRNA (PMID 34911549)
- [Air Pollutants results in increased abundance of Ozone] which results in increased expression of HEATR3 mRNA (PMID 34911549)
- [Air Pollutants results in increased abundance of [Ozone co-treated with Soot]] which results in increased expression of HEBP1 mRNA (PMID 34911549)
- [Air Pollutants results in increased abundance of Ozone] which results in increased expression of HEBP1 mRNA (PMID 34911549)
- [Air Pollutants results in increased abundance of [Ozone co-treated with Soot]] which results in increased expression of HECW1 mRNA (PMID 34911549)
- [Air Pollutants results in increased abundance of [Ozone co-treated with Soot]] which results in decreased expression of HECW2 mRNA (PMID 34911549)
- [Air Pollutants results in increased abundance of Ozone] which results in decreased expression of HECW2 mRNA (PMID 27106289)
- [Air Pollutants results in increased abundance of [Ozone co-treated with Soot]] which results in decreased expression of HEG1 mRNA (PMID 34911549)
- [Air Pollutants results in increased abundance of [Ozone co-treated with Soot]] which results in increased expression of HELLS mRNA (PMID 34911549)
- [Air Pollutants results in increased abundance of Ozone] which results in increased expression of HELLS mRNA (PMID 27106289, 34911549)
- [NOTCH3 gene mutant form affects the susceptibility to Ozone] which results in increased expression of HELLS mRNA (PMID 25658374)
- TTPA protein affects the reaction [Ozone results in increased expression of HELLS mRNA] (PMID 19555225)
- [Air Pollutants results in increased abundance of [Ozone co-treated with Soot]] which results in decreased expression of HELZ2 mRNA (PMID 34911549)
- [Air Pollutants results in increased abundance of [Ozone co-treated with Soot]] which results in increased expression of HEMK1 mRNA (PMID 34911549)
- [Air Pollutants results in increased abundance of [Ozone co-treated with Soot]] which results in increased expression of HEPACAM mRNA (PMID 34911549)
- [Air Pollutants results in increased abundance of [Ozone co-treated with Soot]] which results in decreased expression of HEPACAM2 mRNA (PMID 34911549)
- [Air Pollutants results in increased abundance of Ozone] which results in decreased expression of HEPACAM2 mRNA (PMID 34911549)
- [Air Pollutants results in increased abundance of [Ozone co-treated with Soot]] which results in decreased expression of HEPH mRNA (PMID 34911549)
- [Air Pollutants results in increased abundance of [Ozone co-treated with Soot]] which results in decreased expression of HERPUD1 mRNA (PMID 34911549)
- [Air Pollutants results in increased abundance of Ozone] which results in decreased expression of HERPUD1 mRNA (PMID 34911549)
- [Air Pollutants results in increased abundance of [Ozone co-treated with Soot]] which results in decreased expression of HES2 mRNA (PMID 34911549)
- [Air Pollutants results in increased abundance of Ozone] which results in decreased expression of HES2 mRNA (PMID 34911549)
- [Air Pollutants results in increased abundance of [Ozone co-treated with Soot]] which results in increased expression of HES6 mRNA (PMID 34911549)
- [Air Pollutants results in increased abundance of Ozone] which results in increased expression of HES6 mRNA (PMID 34911549)
- [Air Pollutants results in increased abundance of [Ozone co-treated with Soot]] which results in decreased expression of HEY1 mRNA (PMID 34911549)
- [Air Pollutants results in increased abundance of Ozone] which results in decreased expression of HEY1 mRNA (PMID 27106289, 34911549)
- [Air Pollutants results in increased abundance of [Ozone co-treated with Soot]] which results in decreased expression of HFE mRNA (PMID 34911549)
- [Air Pollutants results in increased abundance of Ozone] which results in decreased expression of HFM1 mRNA (PMID 27106289)
- [Air Pollutants results in increased abundance of Ozone] which results in decreased expression of HHATL mRNA (PMID 34911549)
- [Air Pollutants results in increased abundance of Ozone] which results in increased expression of HHEX mRNA (PMID 27106289)
- [Air Pollutants results in increased abundance of Ozone] which results in increased expression of HIF1A mRNA (PMID 34911549)
- [Ozone results in increased expression of HIF1A] which results in increased expression of KEAP1 (PMID 24040961)
- [Ozone results in increased expression of HIF1A] which results in increased expression of MIF (PMID 24040961)
- [Air Pollutants results in increased abundance of [Ozone co-treated with Soot]] which results in decreased expression of HIF3A mRNA (PMID 34911549)
- [Air Pollutants results in increased abundance of Ozone] which affects the expression of HIF3A mRNA (PMID 34911549)
- [Air Pollutants results in increased abundance of Ozone] which results in decreased expression of HIGD1B mRNA (PMID 34911549)
- [Air Pollutants results in increased abundance of [Ozone co-treated with Soot]] which results in decreased expression of HILPDA mRNA (PMID 34911549)
- [Air Pollutants results in increased abundance of Ozone] which results in decreased expression of HILPDA mRNA (PMID 34911549)
- [Air Pollutants results in increased abundance of [Ozone co-treated with Soot]] which results in increased expression of HINT1 mRNA (PMID 34911549)
- [Air Pollutants results in increased abundance of [Ozone co-treated with Soot]] which results in increased expression of HIRIP3 mRNA (PMID 34911549)
- [Air Pollutants results in increased abundance of Ozone] which results in increased expression of HIRIP3 mRNA (PMID 34911549)
- [Air Pollutants results in increased abundance of Ozone] which results in increased expression of HIST1H2AO mRNA (PMID 27106289)
- [Air Pollutants results in increased abundance of Ozone] which results in decreased expression of HJV mRNA (PMID 34911549)
- [Air Pollutants results in increased abundance of [Ozone co-treated with Soot]] which results in decreased expression of HLF mRNA (PMID 34911549)
- [Air Pollutants results in increased abundance of [Ozone co-treated with Soot]] which results in decreased expression of HMBOX1 mRNA (PMID 34911549)
- [Air Pollutants results in increased abundance of [Ozone co-treated with Soot]] which results in decreased expression of HMCN1 mRNA (PMID 34911549)
- [Air Pollutants results in increased abundance of Ozone] which results in decreased expression of HMCN1 mRNA (PMID 27106289)
- [Air Pollutants results in increased abundance of [Ozone co-treated with Soot]] which results in increased expression of HMGA1 mRNA (PMID 34911549)
- [Air Pollutants results in increased abundance of Ozone] which results in increased expression of HMGA1 mRNA (PMID 34911549)
- [Air Pollutants results in increased abundance of [Ozone co-treated with Soot]] which results in increased expression of HMGB2 mRNA (PMID 34911549)
- [Air Pollutants results in increased abundance of Ozone] which results in increased expression of HMGB2 mRNA (PMID 34911549)
- [Air Pollutants results in increased abundance of [Ozone co-treated with Soot]] which results in increased expression of HMGB3 mRNA (PMID 34911549)
- [Air Pollutants results in increased abundance of Ozone] which results in increased expression of HMGB3 mRNA (PMID 34911549)
- [Air Pollutants results in increased abundance of [Ozone co-treated with Soot]] which results in decreased expression of HMGCS2 mRNA (PMID 34911549)
- [Air Pollutants results in increased abundance of Ozone] which results in decreased expression of HMGCS2 mRNA (PMID 27106289, 34911549)
- [Air Pollutants results in increased abundance of [Ozone co-treated with Soot]] which results in increased expression of HMGN2 mRNA (PMID 34911549)
- [Air Pollutants results in increased abundance of Ozone] which results in increased expression of HMGN2 mRNA (PMID 34911549)
- [Air Pollutants results in increased abundance of [Ozone co-treated with Soot]] which results in increased expression of HMMR mRNA (PMID 34911549)
- [Air Pollutants results in increased abundance of Ozone] which results in increased expression of HMMR mRNA (PMID 27106289, 34911549)
- [NOTCH3 gene mutant form affects the susceptibility to Ozone] which affects the expression of HMMR mRNA (PMID 25658374)
- [Air Pollutants results in increased abundance of [Ozone co-treated with Soot]] which results in increased expression of HMOX1 mRNA (PMID 34911549)
- [Air Pollutants results in increased abundance of Ozone] which results in increased expression of HMOX1 mRNA (PMID 22066571, 23019345, 26203683)
- Melatonin inhibits the reaction [Ozone promotes the reaction [Ovalbumin results in decreased expression of HMOX1 mRNA]] (PMID 34146326)
- MT1 protein affects the reaction [Ozone affects the expression of HMOX1 protein] (PMID 18929643)
- MT2 protein affects the reaction [Ozone affects the expression of HMOX1 protein] (PMID 18929643)
- NFE2L2 protein affects the reaction [Ozone affects the expression of HMOX1 mRNA] (PMID 23766849)
- [Ozone co-treated with Lipopolysaccharides] results in increased expression of HMOX1 protein (PMID 38749002)
- Ozone promotes the reaction [Ovalbumin results in decreased expression of HMOX1 mRNA] (PMID 34146326)
- [Soot co-treated with Ozone] results in increased expression of HMOX1 mRNA (PMID 36303316)
- [Vehicle Emissions results in increased abundance of Ozone] which results in decreased expression of HMOX1 mRNA (PMID 21355040)
- [Air Pollutants results in increased abundance of [Ozone co-treated with Soot]] which results in increased expression of HNRNPA1 mRNA (PMID 34911549)
- [Air Pollutants results in increased abundance of Ozone] which results in increased expression of HNRNPA1 mRNA (PMID 34911549)
- [Air Pollutants results in increased abundance of Ozone] which results in increased expression of HNRNPUL2 mRNA (PMID 27106289)
- [Air Pollutants results in increased abundance of [Ozone co-treated with Soot]] which results in increased expression of HOMER2 mRNA (PMID 34911549)
- [Air Pollutants results in increased abundance of Ozone] which results in decreased expression of HOMER2 mRNA (PMID 27106289)
- [Air Pollutants results in increased abundance of Ozone] which results in increased expression of HOMER2 mRNA (PMID 34911549)
- [NOTCH3 gene mutant form affects the susceptibility to Ozone] which results in increased expression of HOMER2 mRNA (PMID 25658374)
- [Air Pollutants results in increased abundance of [Ozone co-treated with Soot]] which results in increased expression of HOOK1 mRNA (PMID 34911549)
- [Air Pollutants results in increased abundance of Ozone] which results in decreased expression of HOXA3 mRNA (PMID 34911549)
- [Air Pollutants results in increased abundance of Ozone] which results in decreased expression of HOXA5 mRNA (PMID 34911549)
- [Air Pollutants results in increased abundance of [Ozone co-treated with Soot]] which results in decreased expression of HOXB3 mRNA (PMID 34911549)
- [Air Pollutants results in increased abundance of Ozone] which results in decreased expression of HOXB4 mRNA (PMID 34911549)
- [Air Pollutants results in increased abundance of [Ozone co-treated with Soot]] which results in decreased expression of HOXB5 mRNA (PMID 34911549)
- [Air Pollutants results in increased abundance of Ozone] which results in decreased expression of HOXB5 mRNA (PMID 34911549)
- [Air Pollutants results in increased abundance of Ozone] which results in increased expression of HOXC10 mRNA (PMID 27106289)
- [Air Pollutants results in increased abundance of [Ozone co-treated with Soot]] which results in increased expression of HP mRNA (PMID 34911549)
- [Air Pollutants results in increased abundance of [Ozone co-treated with Soot]] which results in decreased expression of HPCAL4 mRNA (PMID 34911549)
- [Air Pollutants results in increased abundance of [Ozone co-treated with Soot]] which results in increased expression of HPDL mRNA (PMID 34911549)
- [Air Pollutants results in increased abundance of [Ozone co-treated with Soot]] which results in increased expression of HPF1 mRNA (PMID 34911549)
- [Air Pollutants results in increased abundance of [Ozone co-treated with Soot]] which results in decreased expression of HPGD mRNA (PMID 34911549)
- [Air Pollutants results in increased abundance of Ozone] which results in decreased expression of HPGD mRNA (PMID 27106289, 34911549)
- [Air Pollutants results in increased abundance of [Ozone co-treated with Soot]] which results in increased expression of HPGDS mRNA (PMID 34911549)
- [Air Pollutants results in increased abundance of Ozone] which results in increased expression of HPGDS mRNA (PMID 34911549)
- Dibutyl Phthalate promotes the reaction [[Ozone co-treated with 4-(N-methyl-N-nitrosamino)-1-(3-pyridyl)-1-butanone] results in increased mutagenesis of HPRT1 gene] (PMID 15613823)
- [Ozone co-treated with 4-(N-methyl-N-nitrosamino)-1-(3-pyridyl)-1-butanone] results in increased mutagenesis of HPRT1 gene (PMID 15613823)
- [Ozone co-treated with Dibutyl Phthalate] results in increased mutagenesis of HPRT1 gene (PMID 15613823)
- [Air Pollutants results in increased abundance of [Ozone co-treated with Soot]] which results in decreased expression of HPSE mRNA (PMID 34911549)
- [Air Pollutants results in increased abundance of [Ozone co-treated with Soot]] which results in increased expression of HPX mRNA (PMID 34911549)
- [Air Pollutants results in increased abundance of Ozone] which results in increased expression of HPX mRNA (PMID 27106289)
- [NOTCH3 gene mutant form affects the susceptibility to Ozone] which results in increased expression of HPX mRNA (PMID 25658374)
- [NOTCH4 gene mutant form affects the susceptibility to Ozone] which affects the expression of HPX mRNA (PMID 25658374)
- pyrazolanthrone inhibits the reaction [Ozone results in increased expression of HPX mRNA] (PMID 17460151)
- [Air Pollutants results in increased abundance of [Ozone co-treated with Soot]] which results in decreased expression of HR mRNA (PMID 34911549)
- [Air Pollutants results in increased abundance of [Ozone co-treated with Soot]] which results in increased expression of HRAS mRNA (PMID 34911549)
- [Air Pollutants results in increased abundance of Ozone] which results in decreased expression of HRC mRNA (PMID 34911549)
- [Air Pollutants results in increased abundance of Ozone] which results in decreased expression of HRCT1 mRNA (PMID 34911549)
- [Air Pollutants results in increased abundance of [Ozone co-treated with Soot]] which results in increased expression of HROB mRNA (PMID 34911549)
- [Air Pollutants results in increased abundance of Ozone] which results in increased expression of HROB mRNA (PMID 34911549)
- [Air Pollutants results in increased abundance of [Ozone co-treated with Soot]] which results in decreased expression of HS3ST1 mRNA (PMID 34911549)
- [Air Pollutants results in increased abundance of Ozone] which results in decreased expression of HS3ST1 mRNA (PMID 27106289, 34911549)
- [Air Pollutants results in increased abundance of [Ozone co-treated with Soot]] which results in decreased expression of HSD11B1 mRNA (PMID 34911549)
- [Air Pollutants results in increased abundance of Ozone] which results in decreased expression of HSD11B1 mRNA (PMID 34911549)
- [Air Pollutants results in increased abundance of [Ozone co-treated with Soot]] which results in increased expression of HSD11B2 mRNA (PMID 34911549)
- [Air Pollutants results in increased abundance of Ozone] which results in increased expression of HSD11B2 mRNA (PMID 34911549)
- [Air Pollutants results in increased abundance of [Ozone co-treated with Soot]] which results in increased expression of HSD17B7 mRNA (PMID 34911549)
- [Air Pollutants results in increased abundance of Ozone] which results in increased expression of HSD17B7 mRNA (PMID 34911549)
- [Air Pollutants results in increased abundance of Ozone] which results in decreased expression of HSD17B8 mRNA (PMID 34911549)
- [Air Pollutants results in increased abundance of Ozone] which results in decreased expression of HSD3B2 mRNA (PMID 27106289)
- [Air Pollutants results in increased abundance of Ozone] which results in increased expression of HSF2 mRNA (PMID 27106289)
- [Air Pollutants results in increased abundance of [Ozone co-treated with Soot]] which results in increased expression of HSP90AA1 mRNA (PMID 34911549)
- [Air Pollutants results in increased abundance of [Ozone co-treated with Soot]] which results in decreased expression of HSPA12A mRNA (PMID 34911549)
- [Air Pollutants results in increased abundance of [Ozone co-treated with Soot]] which results in decreased expression of HSPA12B mRNA (PMID 34911549)
- [Air Pollutants results in increased abundance of [Ozone co-treated with Soot]] which results in increased expression of HSPA8 mRNA (PMID 34911549)
- [[Air Pollutants results in increased abundance of Ozone] which co-treated with Ovalbumin] results in increased phosphorylation of HSPB1 protein (PMID 24188200)
- [Air Pollutants results in increased abundance of Ozone] which results in increased phosphorylation of HSPB1 protein (PMID 25010831)
- SB 239063 inhibits the reaction [[[Air Pollutants results in increased abundance of Ozone] which co-treated with Ovalbumin] results in increased phosphorylation of HSPB1 protein] (PMID 24188200)
- sodium bisulfide inhibits the reaction [[Air Pollutants results in increased abundance of Ozone] which results in increased phosphorylation of HSPB1 protein] (PMID 25010831)
- [Air Pollutants results in increased abundance of Ozone] which results in decreased expression of HSPB7 mRNA (PMID 34911549)
- pyrazolanthrone promotes the reaction [Ozone results in increased expression of HSPB8 mRNA] (PMID 17460151)
- [Air Pollutants results in increased abundance of [Ozone co-treated with Soot]] which results in decreased expression of HSPG2 mRNA (PMID 34911549)
- [Air Pollutants results in increased abundance of Ozone] which results in decreased expression of HSPG2 mRNA (PMID 27106289, 34911549)
- [Air Pollutants results in increased abundance of Ozone] which results in decreased expression of HTR1D mRNA (PMID 27106289)
- [Air Pollutants results in increased abundance of [Ozone co-treated with Soot]] which results in decreased expression of HUNK mRNA (PMID 34911549)
- [Air Pollutants results in increased abundance of [Ozone co-treated with Soot]] which results in decreased expression of HVCN1 mRNA (PMID 34911549)
- [Air Pollutants results in increased abundance of [Ozone co-treated with Soot]] which results in decreased expression of HYAL1 mRNA (PMID 34911549)
- [Air Pollutants results in increased abundance of Ozone] which results in decreased expression of HYAL1 mRNA (PMID 34911549)
